Relations of Homo sapiens cortisol in HumanCyc, through Pathway Commons
The pairs below are inferred automatically from reactions and complexes. Any citations are for those, not for the pair itself.

cortisol is used to produce adenosine 3',5'-bismonophosphate(4-); cortisol 21-sulfate(1-).
cortisol reacts with 3'-phosphonato-5'-adenylyl sulfate(4-).